Reaction: NAD+ + cis-2,3-Dihydro-2,3-dihydroxy-4'-chlorobiphenyl <-> NADH + H+ + 2,3-Dihydroxy-4'-chlorobiphenyl (SABIO-RK)